Pathway figure: Representation of the proposed mechanism of action for CM-hfMSCs on insulin-like growth factor (IGF)-expressing cells
Paper: Paracrine Factors of Human Fetal MSCs Inhibit Liver Cancer Growth Through Reduced Activation of IGF-1R/PI3K/Akt Signaling. Yulyana Yulyana, et al. Mol Ther. 2015 Apr;23(4):746-756. PMC4395781, F6
Automatic matches of the figure's words to Homo sapiens gene names (unchecked): IGFBP2, IGFBP3, IGF1R, IRS1, CCND1

Caption: Representation of the proposed mechanism of action for CM-hfMSCs on insulin-like growth factor (IGF)-expressing cells. Hepatocellular carcinoma (HCC) express high levels of IGF-2. IGFBPs present in CM-hfMSCs sequester IGF-expressed by HCC cells, thereby preventing IGF from binding to its receptor IGF-1R. Lack of ligand stimulation led to decreased phosphorylation of IGF-1R and downregulation of PI3K/Akt pathway. One of the downstream targets of Akt signaling, NF-κB signaling, was also downregulated. Reduced activation of Akt also led to increased accumulation of the cdk p27Kip1, resulting in cell cycle arrest.
